# Rofecoxib Drug Metabolism Action Pathway (PW144651)

Organism: Homo sapiens
Category: Drug Action

## Compounds and other labels in the diagram
Rofecoxib